Receptor: GPC4
Organism: Bos taurus

Ligands in cell-cell communication lists:
BPI (Bactericidal permeability-increasing protein): listed by ConnectomeDB2025; PMID 18055828
COL18A1: listed by ConnectomeDB2025; inferred from the human pair; PMID 11336704
FGF2 (Fibroblast growth factor 2): listed by ConnectomeDB2025; inferred from the human pair; PMID 11066092
LRRTM4: listed by ConnectomeDB2025; inferred from the human pair; PMID 23911103